Ortholog: proteasome chaperone 2
KEGG ortholog K11880
Symbol: ADD66, PBA2, POC2

## Genes in model organisms
  Saccharomyces cerevisiae (budding yeast): ADD66
